Organism: Prochlorococcus marinus subsp. pastoris (strain CCMP1986 / NIES-2087 / MED4)

Sub-pathway: glycine from L-serine
Step 1 of 1: Serine hydroxymethyltransferase, gene glyA (PMM0258), UniProt Q7V335, EC 2.1.2.1
  (6R)-5,10-methylene-5,6,7,8-tetrahydrofolate + glycine + H2O = (6S)-5,6,7,8-tetrahydrofolate + L-serine [RHEA:15481]
  Cofactors: pyridoxal 5'-phosphate
  Location: Cytoplasm
  Function: Catalyzes the reversible interconversion of serine and glycine with tetrahydrofolate (THF) serving as the one-carbon carrier. This reaction serves as the major source of one-carbon groups required for the biosynthesis of purines, thymidylate, methionine, and other important biomolecules. Also exhibits THF-independent aldolase activity toward beta-hydroxyamino acids, producing glycine and aldehydes, via a retro-aldol mechanism.
  Evidence for the pathway: by sequence model

Pathway: glycine biosynthesis (amino-acid biosynthesis) in Prochlorococcus marinus subsp. pastoris (strain CCMP1986 / NIES-2087 / MED4).
